Causal activity model. Organism: Danio rerio.

1. activity of zmp:0000000936 [PMID 36389773]
   is causally upstream of or within regulation of inflammatory response [PMID 36389773]

2. activity of zmp:0000000936 [PMID 36389773]
   is causally upstream of or within regulation of neutrophil migration [PMID 36389773]

Gene products: zmp:0000000936

Model: Regulation of inflammatory response enabled by zmp0000000936 Drer